# NRROS
Organism: Homo sapiens
Identifier: Q86YC3
Protein name: Transforming growth factor beta activator LRRC33

Regulation collected from pathway and interaction resources:
AR (Androgen receptor) regulates transcription of NRROS [HTRIdb; PMID 20610535]
FOXP3 (Forkhead box protein P3) regulates transcription of NRROS [HTRIdb; PMID 20554955]

Intercellular roles and location: cell surface, ecm, intracellular, ligand, ligand regulator, plasma membrane, plasma membrane transmembrane, receptor, transmembrane, transmembrane predicted